EC 3.2.1.37: xylan 1,4-beta-xylosidase (BRENDA) (part 8 of 11)
Reaction: Hydrolysis of (1->4)-beta-D-xylans, to remove successive D-xylose residues from the non-reducing termini

Protein in Fusarium proliferatum: NRRL 26517, growth on corm fiber xylan; NRRL 26518 [Saha 2003]
Substrates and products in Fusarium proliferatum: no substrate: xylan [Saha 2003]; p-nitrophenyl-beta-D-xylopyranoside + H2O -> p-nitrophenol + beta-D-xylopyranose [Saha 2003]; xylobiose + H2O -> ? (and higher xylooligosaccharides) [Saha 2003]; xylobiose + H2O -> 2 D-xylose [Saha 2003]; xylohexaose + H2O -> xylose + ? (compared to xylobiose, relative rate of xylose release is 74%) [Saha 2003]; xylopentaose + H2O -> xylose + ? (compared to xylobiose, relative rate of xylose release is 75%) [Saha 2003]; xylotetraose + 3 H2O -> 4 xylose (compared to xylobiose, relative rate of xylose release is 81%) [Saha 2003]; xylotriose + 2 H2O -> 3 xylose (compared to xylobiose, relative rate of xylose release is 90%) [Saha 2003]
Metals and ions in Fusarium proliferatum: no metal ions required [Saha 2003]; no metal ions required for activity and stability [Saha 2003]
Inhibitors (-) in Fusarium proliferatum: D-xylose (competititve; competitive) [Saha 2003]
Ki in Fusarium proliferatum: 5 mM for xylose (pH 4.5, 50°C) [Saha 2003]; 6 mM for D-xylose (pH 4.5, 50°C) [Saha 2003]
KM in Fusarium proliferatum: 0.77 mM for p-nitrophenyl-beta-D-xylopyranoside (pH 4.5, 50°C) [Saha 2003]
Specific activity in Fusarium proliferatum: 53 µmol/min/mg (pH 4.5, 50°C) [Saha 2003]
Localisation in Fusarium proliferatum: extracellular [Saha 2003]
Subunits in Fusarium proliferatum: x * 91200, SDS-PAGE [Saha 2003]
Molecular weight in Fusarium proliferatum: 91200 Da (x * 91200, SDS-PAGE) [Saha 2003]
pH optimum in Fusarium proliferatum: 4.5 [Saha 2003]
Temperature optimum in Fusarium proliferatum: 60 °C [Saha 2003]; 65 °C [Saha 2003]
pI in Fusarium proliferatum: 6.9 (isoelectric focusing) [Saha 2003]; 6.9 (isoelectric focusng) [Saha 2003]

Protein in Paenibacillus woosongensis: xylC (E7DXB6) (bifunctional beta-xylosidase/alpha-arabinofuranosidase) [Kim 2010]
Substrates and products in Paenibacillus woosongensis: 4-nitrophenyl alpha-L-arabinofuranoside + H2O -> 4-nitrophenol + alpha-L-arabinofuranose [Kim 2010]; 4-nitrophenyl beta-D-xylopyranoside + H2O -> 4-nitrophenol + beta-D-xylopyranose [Kim 2010]
Metals and ions in Paenibacillus woosongensis: Fe3+ (5 mM, 170% residual activity with substrate 4-nitrophenyl beta-D-xylopyranoside, 49% activity with substrate 4-nitrophenyl alpha-L-arabinofuranoside) [Kim 2010]; SDS (5 mM, 70% residual activity with substrate 4-nitrophenyl beta-D-xylopyranoside, 112% activity with substrate 4-nitrophenyl alpha-L-arabinofuranoside) [Kim 2010]
Inhibitors (-) in Paenibacillus woosongensis: EDTA (5 mM, 79% residual activity with substrate 4-nitrophenyl beta-D-xylopyranoside, 68% activity with substrate 4-nitrophenyl alpha-L-arabinofuranoside) [Kim 2010]; Fe2+ (5 mM, 57% residual activity with substrate 4-nitrophenyl beta-D-xylopyranoside, 12% activity with substrate 4-nitrophenyl alpha-L-arabinofuranoside) [Kim 2010]; Fe3+ (5 mM, 170% residual activity with substrate 4-nitrophenyl beta-D-xylopyranoside, 49% activity with substrate 4-nitrophenyl alpha-L-arabinofuranoside) [Kim 2010]; SDS (5 mM, 70% residual activity with substrate 4-nitrophenyl beta-D-xylopyranoside, 112% activity with substrate 4-nitrophenyl alpha-L-arabinofuranoside) [Kim 2010]
Specific activity in Paenibacillus woosongensis: 347.3 µmol/min/mg (substrate 4-nitrophenyl alpha-L-arabinofuranoside, pH 7.0, 45°C) [Kim 2010]; 659.9 µmol/min/mg (substrate 4-nitrophenyl beta-D-xylopyranoside, pH 6.5, 50°C) [Kim 2010]
Subunits in Paenibacillus woosongensis: x * 53000-54000, SDS-PAGE [Kim 2010]
pH optimum in Paenibacillus woosongensis: 6.5 (substrate 4-nitrophenyl beta-D-xylopyranoside) [Kim 2010]; 7 (substrate 4-nitrophenyl alpha-L-arabinofuranoside) [Kim 2010]
pH range in Paenibacillus woosongensis: 6-7 (more than 80% of maximum activity within) [Kim 2010]
Temperature optimum in Paenibacillus woosongensis: 45 °C (substrate 4-nitrophenyl alpha-L-arabinofuranoside) [Kim 2010]; 50 °C (substrate 4-nitrophenyl beta-D-xylopyranoside) [Kim 2010]
Thermal stability in Paenibacillus woosongensis: 30 °C (3 h, stable) [Kim 2010]; 40 °C (3 h, 83% residual activity) [Kim 2010]; 45 °C (rapid decrease in activity above) [Kim 2010]
Cloning in Paenibacillus woosongensis: expression in Escherichia coli [Kim 2010]
Purification in Paenibacillus woosongensis: recombinasnt protein [Kim 2010]
Names used in Paenibacillus woosongensis: XylC [Kim 2010]

Protein in Aspergillus fumigatus: studied in [Kitpreechavanich 1986]
Natural substrates and products in Aspergillus fumigatus: xylo-oligosaccharides + H2O -> beta-D-xylose + ? [Kitpreechavanich 1986]; xylobiose + H2O -> beta-D-xylose + D-xylose [Kitpreechavanich 1986]
Substrates and products in Aspergillus fumigatus: p-nitrophenyl beta-D-xyloside + H2O -> p-nitrophenol + beta-D-xylose [Kitpreechavanich 1986]
Inhibitors (-) in Aspergillus fumigatus: Cu2+ (strong inhibition at 2 mM) [Kitpreechavanich 1986]; Fe3+ (slight inhibition at 2 mM) [Kitpreechavanich 1986]; Hg2+ (complete inhibition at 2 mM) [Kitpreechavanich 1986]; p-chloromercuribenzoate (complete inhibition at 2 mM) [Kitpreechavanich 1986]; SDS (complete inhibition at 2 mM) [Kitpreechavanich 1986]
KM in Aspergillus fumigatus: 2 mM for p-nitrophenyl beta-D-xyloside [Kitpreechavanich 1986]; 23.8 mM for xylobiose [Kitpreechavanich 1986]
Specific activity in Aspergillus fumigatus: 16.2 µmol/min/mg [Kitpreechavanich 1986]
Localisation in Aspergillus fumigatus: extracellular [Kitpreechavanich 1986]
Source tissue in Aspergillus fumigatus: cell culture [Kitpreechavanich 1986]
Subunits in Aspergillus fumigatus: tetramer (4 * 90000, SDS-PAGE) [Kitpreechavanich 1986]
Molecular weight in Aspergillus fumigatus: 90000 Da (4 * 90000, SDS-PAGE) [Kitpreechavanich 1986]; 360000 Da (gel filtration, SDS-PAGE) [Kitpreechavanich 1986]
pH optimum in Aspergillus fumigatus: 4.5 [Kitpreechavanich 1986]
Temperature optimum in Aspergillus fumigatus: 75 °C [Kitpreechavanich 1986]
pH stability in Aspergillus fumigatus: 2-8 (stable for 20 min at 50°C) [Kitpreechavanich 1986]
Thermal stability in Aspergillus fumigatus: 65 °C (stable up to) [Kitpreechavanich 1986]
Purification in Aspergillus fumigatus: to homogeneity by 4step chromatography [Kitpreechavanich 1986]

Protein in Thermothelomyces heterothallicus: strain ATCC 34628 [Katapodis 2006]
Substrates and products in Thermothelomyces heterothallicus: beta-D-xylose <=> xylobiose + H2O [Katapodis 2006]; enzyme cleaves beta-1,4-linked xylo-oligosaccharides with chain length from 2 to 6, releasing xylose from the non-reducing end. When using high donor concentration, the enzyme catalyses the condensation reaction. No substrate: xylan [Katapodis 2006]; p-nitrophenyl-beta-D-xylopyranoside + H2O <=> p-nitrophenol + beta-D-xylopyranose [Katapodis 2006]; xylobiose + H2O <=> 2 beta-D-xylose [Katapodis 2006]; xylohexaose + H2O <=> beta-D-xylose (80% of the activity with xylobiose) [Katapodis 2006]; xylopentaose + H2O <=> beta-D-xylose (83% of the activity with xylobiose) [Katapodis 2006]; xylotetraose + H2O <=> xylotriose + beta-D-xylose (86% of the activity with xylobiose) [Katapodis 2006]; xylotriose + 2 H2O <=> 3 D-xylose (92% of the activity with xylobiose) [Katapodis 2006]
Inhibitors (-) in Thermothelomyces heterothallicus: 2,3-epoxypropyl beta-D-xylobioside (irreversible inactivation) [Katapodis 2006]; not inhibitory: alkyl epoxides derived from D-xylose [Katapodis 2006]
KM in Thermothelomyces heterothallicus: 1.1 mM for p-nitrophenyl-beta-D-xylopyranoside (pH 7.0, 50°C) [Katapodis 2006]
Localisation in Thermothelomyces heterothallicus: intracellular [Katapodis 2006]
Subunits in Thermothelomyces heterothallicus: x * 45000, SDS-PAGE [Katapodis 2006]
Molecular weight in Thermothelomyces heterothallicus: 45000 Da (x * 45000, SDS-PAGE) [Katapodis 2006]
pH optimum in Thermothelomyces heterothallicus: 7 [Katapodis 2006]
Temperature optimum in Thermothelomyces heterothallicus: 50 °C [Katapodis 2006]
pI in Thermothelomyces heterothallicus: 4.2 (isoelectric focusing) [Katapodis 2006]
pH stability in Thermothelomyces heterothallicus: 6-8 [Katapodis 2006]
Thermal stability in Thermothelomyces heterothallicus: 50 °C (stable up to) [Katapodis 2006]; 60 °C (1 h, 58% residual activity) [Katapodis 2006]
Organic solvents in Thermothelomyces heterothallicus: Ethanol (10% v/v, 30% decrease in activity) [Katapodis 2006]

Protein in Medicago sativa: isoform Xyl1, concanavalin A-binding protein [Xiong 2007]
Natural substrates and products in Medicago sativa: enzyme is implicated in cell wall turnover of arabinose and xylose [Xiong 2007]
Substrates and products in Medicago sativa: 4-nitrophenyl alpha-L-arabinofuranoside + H2O -> 4-nitrophenol + alpha-L-arabinofuranose [Xiong 2007]; 4-nitrophenyl beta-D-xylopyranoside + H2O -> 4-nitrophenol + beta-D-xylopyranose [Xiong 2007]; 4-nitrophenyl-alpha-L-arabinopyranoside + H2O -> 4-nitrophenol + alpha-L-arabinose [Xiong 2007]; arabinoxylan + H2O -> D-xylose + L-arabinose (source of substrate: sugar beet) [Xiong 2007]; arabinoxylan + H2O -> xylose + arabinose (source of substrate: wheat) [Xiong 2007]; cell wall polysaccharide from alfalfa root + H2O -> xylose + arabinose [Xiong 2007]; cleavage of beta-1,4-linked D-xylo-oligosaccharides and alpha-1,5-linked L-arabino-oligosaccharides. Xylan from oat spelt is not a substrate [Xiong 2007]
KM in Medicago sativa: 0.59 mM for 4-nitrophenyl-beta-D-xylopyranoside (37°C) [Xiong 2007]; 0.94 mM for 4-nitrophenyl-alpha-L-arabinofuranoside (37°C) [Xiong 2007]; 1.2 mM for 4-nitrophenyl-alpha-L-arabinopyranoside (37°C) [Xiong 2007]
kcat in Medicago sativa: 0.96 s-1 for 4-nitrophenyl-beta-D-xylopyranoside (37°C) [Xiong 2007]; 1.75 s-1 for 4-nitrophenyl-alpha-L-arabinopyranoside (37°C) [Xiong 2007]; 4.7 s-1 for 4-nitrophenyl-alpha-L-arabinofuranoside (37°C) [Xiong 2007]
Specific activity in Medicago sativa: 8.4 µmol/min/mg (37°C) [Xiong 2007]
Source tissue in Medicago sativa: flower [Xiong 2007]; root [Xiong 2007]; root nodule [Xiong 2007]
Cloning in Medicago sativa: expression in Medicago truncatula [Xiong 2007]
Application in Medicago sativa: biotechnology (use of stable transgenic Medicago truncatula plants as an expression system for purification and characterization of proteins) [Xiong 2007]

Protein in Thermomyces lanuginosus: studied in [Haarhoff 1999, Singh 2000, Correa 2016]
Substrates and products in Thermomyces lanuginosus: 4-nitrophenyl beta-D-xylopyranoside + H2O -> 4-nitrophenol + D-xylose [Haarhoff 1999, Singh 2000]; 4-nitrophenyl alpha-D-xylopyranoside + H2O -> 4-nitrophenol + beta-D-xylopyranose [Correa 2016]; 4-nitrophenyl beta-D-glucopyranoside + H2O -> 4-nitrophenol + beta-D-glucose [Correa 2016]; beechwood xylan + H2O -> ? + xylose [Correa 2016]; corn straw raw hemicellulose + H2O -> ? + xylose [Correa 2016]
Function in Thermomyces lanuginosus: physiological function (growth on corncobs (coarse) induces the highest titres of xylosidase and acetyl esterase) [Singh 2000]
Localisation in Thermomyces lanuginosus: extracellular [Haarhoff 1999]
Source tissue in Thermomyces lanuginosus: culture filtrate [Haarhoff 1999]
pH optimum in Thermomyces lanuginosus: 6-6.5 [Haarhoff 1999]; 6.5 [Singh 2000]; 5.5 [Correa 2016]
pH range in Thermomyces lanuginosus: 6-8 (more than 90% of maximum activity) [Singh 2000]
Temperature optimum in Thermomyces lanuginosus: 30-40 °C [Haarhoff 1999]; 50 °C [Singh 2000]; 60 °C [Correa 2016]
pH stability in Thermomyces lanuginosus: 5.5-9 (stable for 30 min) [Singh 2000]
Thermal stability in Thermomyces lanuginosus: 50 °C (80 min, stable up to) [Singh 2000]; 55 °C (the enzyme is more thermostable at 55°C and pH 7 retaining 80% activity for 90 min) [Correa 2016]
Application in Thermomyces lanuginosus: degradation (treatment of Eucalyptus kraft pulp with culture supernatant at 10 IU per gram pulp to enhance bleaching of kraft pulp results in a 10.5% reduction in Kappa number (indicating the amount of chemicals needed for bleaching pulps) and has a positive effect on the brightness of the resulting handsheets) [Haarhoff 1999]
Names used in Thermomyces lanuginosus: beta-xylosidase [Correa 2016]

Protein in Irpex lacteus: A0A2U9Q8M3 [Zhuo 2018]
Substrates and products in Irpex lacteus: 4-nitrophenyl alpha-L-arabinofuranoside + H2O -> 4-nitrophenol + alpha-L-arabinofuranose (low activity) [Zhuo 2018]; 4-nitrophenyl beta-D-xylopyranoside + H2O -> 4-nitrophenol + beta-D-xylopyranose [Zhuo 2018]
KM in Irpex lacteus: 1.15 mM for 4-nitrophenyl beta-D-xylopyranoside (pH 5.0, 40°C) [Zhuo 2018]; 1.31 mM for 4-nitrophenyl alpha-L-arabinofuranoside (pH 5.0, 40°C) [Zhuo 2018]
kcat in Irpex lacteus: 2.81 s-1 for 4-nitrophenyl alpha-L-arabinofuranoside (pH 5.0, 40°C) [Zhuo 2018]; 9.4 s-1 for 4-nitrophenyl beta-D-xylopyranoside (pH 5.0, 40°C) [Zhuo 2018]
kcat/KM in Irpex lacteus: 2.14 mM-1 s-1 for 4-nitrophenyl alpha-L-arabinofuranoside (pH 5.0, 40°C) [Zhuo 2018]; 8.18 mM-1 s-1 for 4-nitrophenyl beta-D-xylopyranoside (pH 5.0, 40°C) [Zhuo 2018]
Function in Irpex lacteus: physiological function (endo-xylanase and beta-xylosidase are the major enzymes for hemicellulose hydrolysis, which play a significant role in biomass conversion) [Zhuo 2018]
Variants in Irpex lacteus: biofuel production (potential application in the field of biomass pretreatment and biofuel production) [Zhuo 2018]
Subunits in Irpex lacteus: x * 37000, SDS-PAGE [Zhuo 2018]
Molecular weight in Irpex lacteus: 37000 Da (SDS-PAGE) [Zhuo 2018]; 365400 Da (calculated from sequence) [Zhuo 2018]
pH optimum in Irpex lacteus: 6.5 [Zhuo 2018]
pH range in Irpex lacteus: 5-8 (pH 5.0: about 60% of maximal activity, pH 8.0: about 30% of maximal activity, substrate: 4-nitrophenyl beta-D-xylopyranoside. pH 5.0: about 60% of maximal activity, pH 8.0: about 40% of maximal activity, substrate: 4-nitrophenyl alpha-L-arabinofuranoside) [Zhuo 2018]
Temperature optimum in Irpex lacteus: 30 °C [Zhuo 2018]
Temperature range in Irpex lacteus: 30-50 °C (30°C: optimum, 50°C: about 50% of maximal activity, substrate: 4-nitrophenyl beta-D-xylopyranoside. 30°C: optimum, 50°C: about 25% of maximal activity, substrate: 4-nitrophenyl alpha-L-arabinofuranoside) [Zhuo 2018]
Cloning in Irpex lacteus: expression in Pichia pastoris GS115 [Zhuo 2018]
Names used in Irpex lacteus: beta-xylosidase [Zhuo 2018]; XylCD2 [Zhuo 2018]

Protein in Cyberlindnera jadinii: IFO 0639 [Yanai 2001]
Substrates and products in Cyberlindnera jadinii: 4-nitrophenyl beta-D-glucopyranoside + H2O -> 4-nitrophenol + D-glucopyranose (23% of activity compared to p-nitrophenyl-beta-D-xylopyranoside) [Yanai 2001]; no substrate: p-nitrophenyl-alpha-L-rhamnopyranoside, p-nitrophenyl-alpha-D-xylopyranoside [Yanai 2001]; o-nitrophenyl-beta-D-xylopyranoside + H2O -> o-nitrophenol + beta-D-xylopyranose (9% of activity compared to p-nitrophenyl-beta-D-xylopyranoside) [Yanai 2001]; p-nitrophenyl-alpha-L-arabinofuranoside + H2O -> p-nitrophenol + alpha-L-arabinofuranose (5% of activity compared to p-nitrophenyl-beta-D-xylopyranoside) [Yanai 2001]; p-nitrophenyl-beta-D-cellobioside + H2O -> p-nitrophenol + beta-D-cellobiose (6% of activity compared to p-nitrophenyl-beta-D-xylopyranoside) [Yanai 2001]; p-nitrophenyl-beta-D-xylopyranoside + H2O -> p-nitrophenol + beta-D-xylopyranose [Yanai 2001]
Activators (+) in Cyberlindnera jadinii: ethanol (10% v/v, 57% of stimulation) [Yanai 2001]
Inhibitors (-) in Cyberlindnera jadinii: HgCl2 (1 mM, 3% residual activity) [Yanai 2001]; not inhibitory: xylose up to 0.3 M [Yanai 2001]; p-chloromercuribenzoate (1 mM, 2% residual activity) [Yanai 2001]
Specific activity in Cyberlindnera jadinii: 27.4 µmol/min/mg (30°C, pH 6.0) [Yanai 2001]
Localisation in Cyberlindnera jadinii: intracellular [Yanai 2001]
Subunits in Cyberlindnera jadinii: monomer (1 * 92000, SDS-PAGE) [Yanai 2001]
Molecular weight in Cyberlindnera jadinii: 92000 Da (1 * 92000, SDS-PAGE) [Yanai 2001]; 120000 Da (gel filtration) [Yanai 2001]
pH optimum in Cyberlindnera jadinii: 6 [Yanai 2001]
Temperature optimum in Cyberlindnera jadinii: 40 °C [Yanai 2001]
pI in Cyberlindnera jadinii: 6 (isoelectric focusing) [Yanai 2001]
Application in Cyberlindnera jadinii: nutrition (enzyme efficiently releases monoterpenols from an aroma precursor extracted from muscat grape juice) [Yanai 2001]

Protein in Aureobasidium melanogenum: xylI (D4AHT5) (grown on oat spelt xylan) [Ohta 2010]
Substrates and products in Aureobasidium melanogenum: 4-nitrophenyl alpha-L-arabinofuranoside + H2O -> 4-nitrophenol + alpha-L-arabinofuranose (38.5% of the activity with 4-nitrophenyl beta-D-xylopyranoside) [Ohta 2010]; 4-nitrophenyl beta-D-xylopyranoside + H2O -> 4-nitrophenol + beta-D-xylopyranose [Ohta 2010]; no substrate: 4-nitrophenyl-alpha-D-xylopyranoside, 4-nitrophenyl-beta-D-glucopyranoside, 4-nitrophenyl-alpha-D-glucopyranoside, 4-nitrophenyl-beta-D-galactopyranoside, 4-nitrophenyl-alpha-D-galactopyranoside, 4-nitrophenyl-alpha-L-arabinopyranoside, cellobiose, oat spelt xylan, birch wood xylan, carboxymethyl cellulose, avicel, and soluble starch [Ohta 2010]; xylobiose + H2O -> 2 beta-D-xylopyranose (30.8% of the activity with 4-nitrophenyl beta-D-xylopyranoside) [Ohta 2010]; xylotriose + 2 H2O -> 3 beta-D-xylopyranose (32.8% of the activity with 4-nitrophenyl beta-D-xylopyranoside) [Ohta 2010]
KM in Aureobasidium melanogenum: 3.5 mM for 4-nitrophenyl beta-D-xylopyranoside (pH 3.5, 70°C) [Ohta 2010]
Localisation in Aureobasidium melanogenum: soluble [Ohta 2010]
Post-translational modification in Aureobasidium melanogenum: glycoprotein (protein is N-glycosylated, 6% carbohydrate contnet. Presence of 16 putative N-glycosylation sites) [Ohta 2010]
Subunits in Aureobasidium melanogenum: x * 88500, SDS-PAGE, x * 84045, calculated [Ohta 2010]
Molecular weight in Aureobasidium melanogenum: 84045 Da (x * 88500, SDS-PAGE, x * 84045, calculated) [Ohta 2010]; 88500 Da (x * 88500, SDS-PAGE, x * 84045, calculated) [Ohta 2010]
pH optimum in Aureobasidium melanogenum: 3.5 [Ohta 2010]
pH range in Aureobasidium melanogenum: 6 (significant decrease in activity above) [Ohta 2010]
Temperature optimum in Aureobasidium melanogenum: 70 °C [Ohta 2010]
pI in Aureobasidium melanogenum: 4.6 (calculated) [Ohta 2010]
pH stability in Aureobasidium melanogenum: 7-9 (3 h, 70% of iniital activity) [Ohta 2010]
Thermal stability in Aureobasidium melanogenum: 60 °C (stable up to 30 min) [Ohta 2010]; 80 °C (30 min, loss of activity) [Ohta 2010]
Cloning in Aureobasidium melanogenum: expression in Pichia pastoris [Ohta 2010]

Protein in Paenibacillus curdlanolyticus: A0A0A0R2Z1 [Wongratpanya 2015]; studied in [Teeravivattanakit 2016]
Substrates and products in Paenibacillus curdlanolyticus: 4-nitrophenyl beta-D-xylopyranoside + H2O -> 4-nitrophenol + D-xylose [Wongratpanya 2015]; birchwood xylan + H2O -> D-xylose + ? (product: initial product, after prolonged hydrolysis, xylo-oligosaccharides are obeserved, too) [Wongratpanya 2015]; enzyme shows exo-beta-xylanase EC 3.2.1.37, endoxylanase EC 3.2.1.8 and alpha-L-arabinofuranosidase EC 3.2.1.55 activities [Wongratpanya 2015]; xylohexaose + H2O -> 6 D-xylose (product: predominant release of xylose) [Wongratpanya 2015]; 4-nitrophenyl alpha-L-arabinofuranoside + H2O -> 4-nitrophenol + alpha-L-arabinofuranose [Teeravivattanakit 2016]; 4-nitrophenyl beta-D-xylopyranoside + H2O -> 4-nitrophenol + beta-D-xylopyranose [Teeravivattanakit 2016]; xylobiose + H2O -> 2 D-xylose [Teeravivattanakit 2016]
Specific activity in Paenibacillus curdlanolyticus: 0.3 µmol/min/mg (pH 7.0, 50°C) [Wongratpanya 2015]
Subunits in Paenibacillus curdlanolyticus: x * 39000, SDS-PAGE [Wongratpanya 2015]
Molecular weight in Paenibacillus curdlanolyticus: 39000 Da (x * 39000, SDS-PAGE) [Wongratpanya 2015]
pH optimum in Paenibacillus curdlanolyticus: 6 [Wongratpanya 2015]; 6.5 [Teeravivattanakit 2016]
Temperature optimum in Paenibacillus curdlanolyticus: 50 °C [Wongratpanya 2015]; 45 °C [Teeravivattanakit 2016]
Cloning in Paenibacillus curdlanolyticus: expressed in Escherichia coli BL21(DE3) cells [Teeravivattanakit 2016]
Names used in Paenibacillus curdlanolyticus: GH43B6 [Wongratpanya 2015]; Axy43A [Teeravivattanakit 2016]; beta-D-xylosidase [Teeravivattanakit 2016]

Protein in Thermoascus aurantiacus: studied in [Khandke 1989, Yu 1987, Gomes 1994]
Substrates and products in Thermoascus aurantiacus: larchwood xylan + H2O -> ? [Khandke 1989]; 4-nitrophenyl beta-D-xylopyranoside + H2O -> 4-nitrophenol + D-xylose [Yu 1987]
Specific activity in Thermoascus aurantiacus: 151 µmol/min/mg (pH 5.0, 50°C) [Khandke 1989]
Expression in Thermoascus aurantiacus: up-regulated (maximum activity is detected in cultures grown in Vogel's medium containing oat-spelt xylan) [Yu 1987]; up-regulated (optimized medium composition for production of xylanase/beta-xylosidase is 3.24% wheat straw (steam pretreated, particle size approx. 0.25 mm), 1.32% pharmamedia and 0.49% KH2PO4, leading to 5347.4 nkat/ml of xylanase, 3.0 nkat/ml of beta-xylosidase, 1.0 nkat/ml of acetyl esterase, 89.7 nkat/ml of acetyl xylan esterase and 3.5 nkat/ml of alpha-arabinosidase activities) [Gomes 1994]
Localisation in Thermoascus aurantiacus: extracellular [Yu 1987, Gomes 1994]
Source tissue in Thermoascus aurantiacus: culture filtrate [Yu 1987, Gomes 1994]
Post-translational modification in Thermoascus aurantiacus: glycoprotein (1% carbohydrate content) [Khandke 1989]
Subunits in Thermoascus aurantiacus: x * 31800, SDS-PAGE [Khandke 1989]
pH optimum in Thermoascus aurantiacus: 5 [Yu 1987, Gomes 1994]
pH range in Thermoascus aurantiacus: 4-6 (rapid inactivation below or above) [Gomes 1994]
Temperature optimum in Thermoascus aurantiacus: 63 °C [Khandke 1989]; 75 °C [Yu 1987]; 80 °C [Gomes 1994]
Temperature range in Thermoascus aurantiacus: 50 °C (assay at, about 70% of maximum activity) [Gomes 1994]
Thermal stability in Thermoascus aurantiacus: 70 °C (stable for 8 h) [Khandke 1989]; 80 °C (half-life 24 min) [Khandke 1989]; 50 °C (84 days, 60% residual activity) [Gomes 1994]; 70 °C (half-life 113 h) [Gomes 1994]

Protein in Bacillus subtilis: studied in [Bernier 1987, Bernier 1985]; xynB (P94489) [Diogo 2015]
Natural substrates and products in Bacillus subtilis: xylobiose + H2O -> beta-D-xylose + D-xylose [Bernier 1985]
Substrates and products in Bacillus subtilis: o-nitrophenyl beta-D-galactopyranoside + H2O -> o-nitrophenol + beta-D-galactose (slight activity) [Bernier 1987]; p-nitrophenyl beta-D-xylopyranoside + H2O -> p-nitrophenol + beta-D-xylopyranose [Bernier 1987]
Metals and ions in Bacillus subtilis: NaCl (increasing ionic strength has a positive effect on activity) [Bernier 1987]
Inhibitors (-) in Bacillus subtilis: beta-D-xylose [Bernier 1987]; Cu2+ [Bernier 1987]; SDS [Bernier 1987]
Localisation in Bacillus subtilis: cell associated [Bernier 1987, Bernier 1985]
Variants in Bacillus subtilis: generation of a bifunctional enzyme consisting of a GH11 endo-1,4-beta-xylanase fused to a GH43 beta-xylosidase, both from Bacillus subtilis. The substrate cleavage rate is altered by the molecular fusion improving at least 3fold the xylose production using specific substrates as beechwood xylan and hemicelluloses from pretreated biomass. The chimeric enzyme shows higher thermotolerance with a positive shift of the optimum temperature from 35°C to 50°C for xylosidase activity [Diogo 2015]
Subunits in Bacillus subtilis: tetramer (4 * 66000, SDS-PAGE) [Bernier 1987]
Molecular weight in Bacillus subtilis: 66000 Da (calculation from cDNA sequence, SDS-PAGE) [Bernier 1987]
pH optimum in Bacillus subtilis: 7 [Bernier 1987]
Temperature optimum in Bacillus subtilis: 50 °C [Bernier 1987]
Cloning in Bacillus subtilis: expression in Escherichia coli [Bernier 1987, Bernier 1985, Diogo 2015]
Purification in Bacillus subtilis: to homogeneity by CHAPS-treatment, chromatography [Bernier 1987]
Renaturation in Bacillus subtilis: solubilization after CHAPS treatment [Bernier 1987]
Names used in Bacillus subtilis: XynB [Diogo 2015]

Protein in Thermotoga maritima: studied in [Xue 2004]
Substrates and products in Thermotoga maritima: 4-nitrophenyl alpha-L-arabinofuranoside + H2O -> 4-nitrophenol + alpha-L-arabinofuranose [Xue 2004]; 4-nitrophenyl beta-D-glucopyranoside + H2O -> 4-nitrophenol + beta-D-glucose [Xue 2004]; 4-nitrophenyl beta-D-xylopyranoside + H2O -> 4-nitrophenol + beta-D-xylose [Xue 2004]; xylan + H2O -> ? (from corncob, complete hydrolysis to beta-D-xylose in concert with xylanase) [Xue 2004]
KM in Thermotoga maritima: 0.13 mM for 4-nitrophenyl-beta-D-xylopyranoside (pH 6.1, 90°C, recombinant enzyme) [Xue 2004]
Specific activity in Thermotoga maritima: 29 µmol/min/mg (purified recombinant enzyme, substrate 4-nitrophenyl-beta-D-glucopyranoside) [Xue 2004]; 50 µmol/min/mg (purified recombinant enzyme, substrate 4-nitrophenyl-alpha-L-arabinofuranoside) [Xue 2004]; 275 µmol/min/mg (purified recombinant enzyme, substrate 4-nitrophenyl-beta-D-xylopyranoside) [Xue 2004]
Source tissue in Thermotoga maritima: optimal growth temperature is 80°C [Xue 2004]
pH optimum in Thermotoga maritima: 6.1 (recombinant enzyme) [Xue 2004]
Temperature optimum in Thermotoga maritima: optimal growth temperature is 80°C [Xue 2004]; 90 °C (recombinant enzyme) [Xue 2004]
pH stability in Thermotoga maritima: 5.4-8.5 (1 h, 80°C, 57% activity remaining) [Xue 2004]
Thermal stability in Thermotoga maritima: 80 °C (1 h, pH 5.4-8.5, 57% activity remaining) [Xue 2004]; 95 °C (half-life 22 min, recombinant enzyme) [Xue 2004]
Cloning in Thermotoga maritima: overexpression of His-tagged enzyme in Escherichia coli [Xue 2004]
Purification in Thermotoga maritima: recombinant His-tagged enzyme 7fold from Escherichia coli by heat treatment and nickel affinity chromatography to homogeneity [Xue 2004]
Names used in Thermotoga maritima: beta-xylosidase [Xue 2004]

Protein in Ruminiclostridium cellulolyticum: studied in [Saxena 1995]
Natural substrates and products in Ruminiclostridium cellulolyticum: xylan + H2O -> beta-D-xylose + ? (low activity) [Saxena 1995]; xylan + H2O -> beta-D-xylose + ? (complete degration of xylan requires synergistic action of two types of enzyme, endo-1,4-xylanase to form xylooligosaccharides and beta-D-xylosidase, which hydrolyses xylooligosaccharides to xylose) [Saxena 1995]; xylobiose + H2O -> beta-D-xylose + D-xylose [Saxena 1995]
Substrates and products in Ruminiclostridium cellulolyticum: p-nitrophenyl alpha-L-arabinofuranoside + H2O -> p-nitrophenol + alpha-L-arabinofuranose (low activity) [Saxena 1995]; p-nitrophenyl beta-D-xylopyranoside + H2O -> p-nitrophenol + beta-D-xylopyranose [Saxena 1995]; xylopentaose + H2O -> beta-D-xylose + ? (extend of hydrolysis varies with chain length of the substrate) [Saxena 1995]; xylotetraose + H2O -> xylotriose + beta-D-xylose (acts by inverting the anomeric configuration) [Saxena 1995]; xylotriose + H2O -> beta-D-xylose + xylobiose [Saxena 1995]
KM in Ruminiclostridium cellulolyticum: 0.4 mM for p-nitrophenyl beta-D-xyloside [Saxena 1995]
Specific activity in Ruminiclostridium cellulolyticum: 15.1 µmol/min/mg [Saxena 1995]
Source tissue in Ruminiclostridium cellulolyticum: cell culture (enzyme production most induced in xylan medium) [Saxena 1995]
Subunits in Ruminiclostridium cellulolyticum: monomer (1 * 43000, SDS-PAGE) [Saxena 1995]
Molecular weight in Ruminiclostridium cellulolyticum: 43000 Da (SDS-PAGE) [Saxena 1995]
pH optimum in Ruminiclostridium cellulolyticum: 7.5 [Saxena 1995]
Temperature optimum in Ruminiclostridium cellulolyticum: 35 °C [Saxena 1995]
pH stability in Ruminiclostridium cellulolyticum: 6 (no activity below) [Saxena 1995]
Purification in Ruminiclostridium cellulolyticum: to homogeneity by 3step chromatography techniques [Saxena 1995]

References:
[Saxena 1995] Saxena, S.; Fierobe, H.P.; Gaudin, C.; Guerlesquin, F.; Belaich, J.P. Biochemical properties of a beta-xylosidase from Clostridium cellulolyticum (1995), Appl. Environ. Microbiol., 61, 3509-3512.
[Bernier 1987] Bernier, R.; Desrochers, M.; Paice, M.G.; Yaguchi, M. Isolation and characterization of beta-xylosidase from a recombinant Escherichia coli strain (1987), J. Gen. Appl. Microbiol., 33, 409-419.
[Bernier 1985] Bernier, R.; Desrochers, M. Molecular cloning of a beta-xylosidase gene from Bacillus subtilis (1985), J. Gen. Appl. Microbiol., 31, 513-518.
[Kitpreechavanich 1986] Kitpreechavanich, V.; Hayashi, M.; Nagai, S. Purification and characterization of extracellular beta-xylosidase and beta-glucosidase from Aspergillus fumigatus (1986), Agric. Biol. Chem., 50, 1703-1711.
[Saha 2003] Saha, B.C. Purification and properties of an extracellular beta-xylosidase from a newly isolated Fusarium proliferatum (2003), Bioresour. Technol., 90, 33-38.
[Yanai 2001] Yanai, T.; Sato, M. Purification and characterization of an beta-D-xylosidase from Candida utilis IFO 0639 (2001), Biosci. Biotechnol. Biochem., 65, 527-533.
[Xue 2004] Xue, Y.; Shao, W. Expression and characterization of a thermostable beta-xylosidase from the hyperthermophile, Thermotoga maritima (2004), Biotechnol. Lett., 26, 1511-1515.
[Xiong 2007] Xiong, J.S.; Balland-Vanney, M.; Xie, Z.P.; Schultze, M.; Kondorosi, A.; Kondorosi, E.; Staehelin, C. Molecular cloning of a bifunctional beta-xylosidase/alpha-L-arabinosidase from alfalfa roots: heterologous expression in Medicago truncatula and substrate specificity of the purified enzyme (2007), J. Exp. Bot., 58, 2799-2810.
[Katapodis 2006] Katapodis, P.; Nerinckx, W.; Claeyssens, M.; Christakopoulos, P. Purification and characterization of a thermostable intracellular beta-xylosidase from the thermophilic fungus Sporotrichum thermophile (2006), Proc. Biochem., 41, 2402-2409.
[Ohta 2010] Ohta, K.; Fujimoto, H.; Fujii, S.; Wakiyama, M. Cell-associated beta-xylosidase from Aureobasidium pullulans ATCC 20524: Purification, properties, and characterization of the encoding gene (2010), J. Biosci. Bioeng., 110, 152-157.
[Kim 2010] Kim, Y.A.; Yoon, K.H. Characterization of a Paenibacillus woosongensis beta-xylosidase/alpha-arabinofuranosidase produced by recombinant Escherichia coli (2010), J. Microbiol. Biotechnol., 20, 1711-1716.
[Wongratpanya 2015] Wongratpanya, K.; Imjongjairak, S.; Waeonukul, R.; Sornyotha, S.; Phitsuwan, P.; Pason, P.; Nimchua, T.; Tachaapaikoon, C.; Ratanakhanokchai, K. Multifunctional properties of glycoside hydrolase family 43 from Paenibacillus curdlanolyticus strain B-6 including exo-beta-xylosidase, endo-xylanase, and alpha-L-arabinofuranosidase activities (2015), BioResources, 10, 2492-2505.
[Diogo 2015] Diogo, J.A.; Hoffmam, Z.B.; Zanphorlin, L.M.; Cota, J.; Machado, C.B.; Wolf, L.D.; Squina, F.; Damasio, A.R.; Murakami, M.T.; Ruller, R. Development of a chimeric hemicellulase to enhance the xylose production and thermotolerance (2015), Enzyme Microb. Technol., 69, 31-37.
[Khandke 1989] Khandke, K.M.; Vithayathil, P.J.; Murthy, S.K. Purification of xylanase, beta-glucosidase, endocellulase, and exocellulase from a thermophilic fungus, Thermoascus aurantiacus (1989), Arch. Biochem. Biophys., 274, 491-500 .
[Haarhoff 1999] Haarhoff, J.; Moes, C.; Cerff, C.; Van Wyk, W.; Gerischer, G.; Janse, B. Characterization and biobleaching effect of hemicellulases produced by thermophilic fungi (1999), Biotechnol. Lett., 21, 415-420 .
[Yu 1987] Yu, E.; Tan, L.; Chan, M.; Deschatelets, L.; Saddler, J. Production of thermostable xylanase by a thermophilic fungus, Thermoascus aurantiacus (1987), Enzyme Microb. Technol., 9, 16-24 .
[Singh 2000] Singh, S.; Pillay, B.; Dilsook, V.; Prior, B.A. Production and properties of hemicellulases by a Thermomyces lanuginosus strain (2000), J. Appl. Microbiol., 88, 975-982 .
[Gomes 1994] Gomes, D.; Gomes, J.; Steiner, W. Production of highly thermostable xylanase by a wild strain of thermophilic fungus Thermoascus aurantiacus and partial characterization of the enzyme (1994), J. Biotechnol., 37, 11-22 .
[Teeravivattanakit 2016] Teeravivattanakit, T.; Baramee, S.; Phitsuwan, P.; Waeonukul, R.; Pason, P.; Tachaapaikoon, C.; Sakka, K.; Ratanakhanokchai, K. Novel trifunctional xylanolytic enzyme Axy43A from Paenibacillus curdlanolyticus strain B-6 exhibiting endo-xylanase, beta-D-xylosidase, and arabinoxylan arabinofuranohydrolase activities (2016), Appl. Environ. Microbiol., 82, 6942-6951 .
[Correa 2016] Correa, J.; Christi, D.; Torre, C.; Henn, C.; da Conceicao-Silva, J.; Kadowaki, M.; Simao, R. High levels of beta-xylosidase in Thermomyces lanuginosus potential use for saccharification (2016), Braz. J. Microbiol., 47, 680-690 .
[Zhuo 2018] Zhuo, R.; Yu, H.; Qin, X.; Ni, H.; Jiang, Z.; Ma, F.; Zhang, X. Heterologous expression and characterization of a xylanase and xylosidase from white rot fungi and their application in synergistic hydrolysis of lignocellulose (2018), Chemosphere, 212, 24-33 .